MNXR174000: 2-oxobutyrate synthase

Reaction: propanoyl-CoA (MNXM1364266) + CO2 (MNXM13) + Reduced-ferredoxins (MNXM681091) = 2-oxobutanoate (MNXM159) + Oxidized-ferredoxins (MNXM588581) + CoA (MNXM727276)
Not balanced or not checked.
Compounds:
- propanoyl-CoA (MNXM1364266; chebi:57392), C24H36N7O17P3S, charge -4, SMILES CCC(=O)SCCNC(=O)CCNC(=O)[C@H](O)C(C)(C)COP(=O)([O-])OP(=O)([O-])OC[C@H]1O[C@@H](N2C=NC3=C2N=CN=C3N)[C@H](O)[C@@H]1OP(=O)([O-])[O-]
- CO2 (MNXM13; chebi:16526), CO2, charge 0, SMILES O=C=O
- Reduced-ferredoxins (MNXM681091; seedM:cpd28082), Fe2S2*8, charge 5, SMILES [*][*][Fe+2]1([*][*])S[Fe+3]([*][*])([*][*])S1
- 2-oxobutanoate (MNXM159; chebi:16763), C4H5O3, charge -1, SMILES CCC(=O)C(=O)[O-]
- Oxidized-ferredoxins (MNXM588581; seedM:cpd27757), Fe2S2*8, charge 6, SMILES [*][*][Fe+3]1([*][*])S[Fe+3]([*][*])([*][*])S1
- CoA (MNXM727276; chebi:57287), C21H32N7O16P3S, charge -4, SMILES CC(C)(COP(=O)([O-])OP(=O)([O-])OC[C@H]1O[C@@H](N2C=NC3=C2N=CN=C3N)[C@H](O)[C@@H]1OP(=O)([O-])[O-])[C@@H](O)C(=O)NCCC(=O)NCCS
EC numbers: 1.2.7.2 (Deleted entry)

The same reaction in each source database:
- ModelSEED rxn17398 (2-oxobutyrate synthase; 2-OXOBUTYRATE-SYNTHASE-RXN.c; 2-ketobutyrate synthase; 2-oxobutanoate:ferredoxin 2-oxidoreductase (CoA-propanoylating); 2-oxobutanoate:ferredoxin 2-oxidoreductase (CoA-propionylating); 2-oxobutyrate-ferredoxin oxidoreductase; alpha-ketobutyrate synthase; alpha-ketobutyrate-ferredoxin oxidoreductase): CoA + 2-Oxobutyrate + Oxidized-ferredoxins = CO2 + H+ + Propionyl-CoA + Reduced-ferredoxins
